Lin7b (MGI:MGI:1330858)
Organism: Mus musculus
Type: Gene Ontology causal activity model

Annotated activities:
- Lin7b acts causally upstream of or within neurotransmitter secretion (occurs in neuron) [genetic interaction: PMID 16186258]
- Lin7b has protein binding; input Shisa9 [physical interaction: PMID 24498314]
Other statements:
- Lin7b (located in plasma membrane) [direct assay: PMID 10341223]